Nanomaterial-based DDSs treat OA by targeting MSCs
Nanomaterial-Based Drug Delivery Systems Targeting Functional Cells for Osteoarthritis Treatment: Mechanisms, Challenges and Future Prospects. Hui Kong, et al. Int J Nanomedicine. 2025;20(NA). PMC12039932, F4

Nanomaterial-based DDSs treat OA by targeting MSCs. Nanomedicines modified with different ligands target MSCs through the corresponding receptors on MSCs to release functional drugs. Different nanomedicines regulate MSCs through different mechanisms. Firstly, nanomedicines up-regulate the PI3K/AKT/mTOR signaling pathway. Secondly, nanomedicines promote glucose transport, thereby releasing more ATP. Thirdly, nanomedicines up-regulate HIF-1α. Fourthly, nanomedicines accelerate the release of Ca2+ from mitochondria, thereby promoting autophagy. Fifthly, nanomedicines promote the transcription of CBFβ -RUNX1. Sixthly, nanomedicines up-regulate Sox9, COL2A1 and Aggrecan. These nanomedicines eventually stimulate MCSs to differentiate into chondrocytes

Possible Homo sapiens genes, matched automatically to the figure's text: PIK3CA, PIK3CB, PIK3CD, PIK3CG, PIK3R3, PIK3R4, PIK3R5, PIK3R6, PIK3R1, PIK3R2, HIF1A, AKT1, AKT2, AKT3, COL2A1, MTOR, ATP8A2
